MIBiG BGC0000615: TP-1161

Organism: Nocardiopsis sp. TFS65-07 (NCBI taxon 756929)
Biosynthetic class: ribosomal, RiPP (RiPP type Thiopeptide)
Locus: HM467197.1. Evidence linking the locus to the compound: Knock-out studies
Annotation: completeness complete, quality questionable.

Compounds
- TP-1161: C50H47N15O13S3, 1161.2640 Da; SMILES C\C=C1\NC(=O)[C@@H](NC(=O)C2=CSC(=N2)C2=C(N=C(C=C2)C(=O)NC(=C)C(=O)NC(=C)C(=O)NCC(C)=O)C2=COC(=N2)C(=C)NC(=O)C(=C)NC(=O)C2=CSC(=N2)[C@H](C)NC(=O)C2=CSC(CNC(=O)C3=C(C)OC1=N3)=N2)[C@@H](C)O; bioactivity: antibacterial; database ids npatlas:NPA011129

Genes, in cluster order
- tpa1 (ADO67763.1): tpa1. role: resistance/immunity
- tpa2 (ADO67764.1): tpa2
- tpa3 (ADO67765.1): tpa3
- tpa4 (ADO67766.1): tpa4
- tpa5 (ADO67767.1): tpa5
- tpa6 (ADO67768.1): tpa6
- tpa7 (ADO67769.1): hypothetical protein
- tpaA (ADO67770.1): tpaA. role: scaffold biosynthesis; domains thiostrepton
- tpaB (ADO67771.1): hypothetical protein
- tpaC (ADO67772.1): tpaC. role: scaffold biosynthesis (shown by knock-out); domains YcaO, TIGR03604
- tpaD (ADO67773.1): tpaD. role: scaffold biosynthesis
- tpaE (ADO67774.1): tpaE. role: scaffold biosynthesis
- tpaF (ADO67775.1): tpaF. role: scaffold biosynthesis
- tpaG (ADO67776.1): hypothetical protein. predicted role: biosynthetic, additional; domains Thiopeptide_F_RRE
- tpaH (ADO67777.1): tpaH. role: scaffold biosynthesis (shown by knock-out); domains YcaO, TIGR03604
- tpaI (ADO67778.1): tpaI. role: resistance/immunity
- tpaJ (ADO67779.1): tpaJ. role: activation / processing (shown by knock-out); domains Fe-ADH
- tpaX (ADO67780.1): tpaX. predicted role: biosynthetic; domains thiostrepton
- tpaK (ADO67781.1): tpaK. role: activation / processing; domains Lant_dehydr_N
- tpaL (ADO67782.1): tpaL. role: activation / processing; domains Lant_dehydr_C
- tpa8 (ADO67783.1): tpa8
- tpa9 (ADO67784.1): tpa9
- tpa10 (ADO67785.1): tpa10. predicted role: biosynthetic, additional
- tpa11 (ADO67786.1): tpa11. predicted role: biosynthetic, additional

References: PMID 20562278